KNOTH_ACID-CLUSTER_UP
Arabidopsis thaliana, PlantGSEA

Up-regulated in ACID cluster (Table S8 PubmedID:19304930)

Collection: Literature

Genes (134):
- FH4 (formin homologue 4)
- DAR3 (DA1-related protein 3)
- AT4G28400 (Protein phosphatase 2C family protein)
- CYP72A8 (cytochrome P450, family 72, subfamily A, polypeptide 8)
- AT5G05300 (uncharacterized protein)
- AT5G52750 (Heavy metal transport/detoxification superfamily protein)
- AT3G28450 (Leucine-rich repeat protein kinase family protein)
- EXO70E2 (exocyst subunit exo70 family protein E2)
- AT5G45480 (transmembrane protein, putative (DUF594))
- NAC090 (NAC domain containing protein 90)
- CNGC10 (cyclic nucleotide gated channel 10)
- AT4G25900 (Galactose mutarotase-like superfamily protein)
- AT4G01700 (Chitinase family protein)
- TAT3 (tyrosine aminotransferase 3)
- SNC4 (suppressor of npr1-1 constitutive 4)
- PUB24 (E3 ubiquitin-protein ligase PUB24-like protein)
- PLA2A (phospholipase A 2A)
- AT5G38210 (Protein kinase family protein)
- AT2G27660 (Cysteine/Histidine-rich C1 domain family protein)
- PFK3 (phosphofructokinase 3)
- AT2G19130 (S-locus lectin protein kinase family protein)
- EXO70B2 (exocyst subunit exo70 family protein B2)
- FUT4 (fucosyltransferase 4)
- AT1G13750 (Purple acid phosphatases superfamily protein)
- MAPKKK9 (mitogen-activated protein kinase kinase kinase 9)
- AT2G26440 (Plant invertase/pectin methylesterase inhibitor superfamily)
- AT5G55450 (Bifunctional inhibitor/lipid-transfer protein/seed storage 2S albumin superfamily protein)
- WRKY6 (WRKY family transcription factor)
- AT5G36930 (Disease resistance protein (TIR-NBS-LRR class) family)
- AT1G51620 (Protein kinase superfamily protein)
- AT4G01610 (Cysteine proteinases superfamily protein)
- AT5G39670 (Calcium-binding EF-hand family protein)
- CES101 (lectin protein kinase family protein)
- HR4 (homolog of RPW8 4)
- AT1G74360 (Leucine-rich repeat protein kinase family protein)
- ALA1 (aminophospholipid ATPase 1)
- AT1G18390 (Serine/Threonine kinase family catalytic domain protein)
- WRKY70 (WRKY DNA-binding protein 70)
- AT4G17720 (RNA-binding (RRM/RBD/RNP motifs) family protein)
- CDPK1 (calcium-dependent protein kinase 1)
- MEK1 (MAP kinase/ ERK kinase 1)
- APK2B (protein kinase 2B)
- BCS1 (cytochrome BC1 synthesi)
- MSS1 (Major facilitator superfamily protein)
- AT1G16260 (Wall-associated kinase family protein)
- AT1G67800 (Copine (Calcium-dependent phospholipid-binding protein) family)
- ACA2
- AT1G02360 (Chitinase family protein)
- PCC1 (pathogen and circadian controlled 1)
- RLK1 (receptor-like protein kinase 1)
- EDS1 (alpha/beta-Hydrolases superfamily protein)
- CRT3 (calreticulin 3)
- AT5G12940 (Leucine-rich repeat (LRR) family protein)
- AT4G11000 (Ankyrin repeat family protein)
- RK3 (receptor kinase 3)
- LURP1 (LURP-one-like protein (DUF567))
- AT2G41730 (calcium-binding site protein)
- WRKY46 (WRKY DNA-binding protein 46)
- DMR6 (2-oxoglutarate (2OG) and Fe(II)-dependent oxygenase superfamily protein)
- WRKY54 (WRKY DNA-binding protein 54)
- WRKY38 (WRKY DNA-binding protein 38)
- RLP23 (receptor like protein 23)
- AT3G25610 (ATPase E1-E2 type family protein / haloacid dehalogenase-like hydrolase family protein)
- AT3G62780 (Calcium-dependent lipid-binding (CaLB domain) family protein)
- NIMIN1 (NIM1-interacting 1)
- CALS1 (callose synthase 1)
- RLP19 (receptor like protein 19)
- PLDGAMMA1 (phospholipase D gamma 1)
- AT5G45510 (Leucine-rich repeat (LRR) family protein)
- COBL5 (COBRA-like protein 5 precursor)
- AT1G35710 (kinase family with leucine-rich repeat domain-containing protein)
- AT3G09020 (alpha 1,4-glycosyltransferase family protein)
- HSF A4A (heat shock transcription factor A4A)
- AT4G08850 (Leucine-rich repeat receptor-like protein kinase family protein)
- AT4G39830 (Cupredoxin superfamily protein)
- SUMO3 (small ubiquitin-like modifier 3)
- AT5G52760 (Copper transport protein family)
- SOBIR1 (Leucine-rich repeat protein kinase family protein)
- WRKY58 (WRKY DNA-binding protein 58)
- AT2G25510 (uncharacterized protein)
- SAG101 (senescence-associated gene 101)
- SIB1 (sigma factor binding protein 1)
- CRK14 (cysteine-rich RECEPTOR-like kinase)
- GRXS13 (Glutaredoxin family protein)
- AT1G10340 (Ankyrin repeat family protein)
- AT4G25940 (ENTH/ANTH/VHS superfamily protein)
- SARD1 (Calmodulin binding protein-like protein)
- AT5G44820 (Nucleotide-diphospho-sugar transferase family protein)
- NPR4 (NPR1-like protein 4)
- MPK11 (MAP kinase 11)
- MDHAR (monodehydroascorbate reductase)
- CNBT1 (cyclic nucleotide-binding transporter 1)
- AT5G39020 (Malectin/receptor-like protein kinase family protein)
- DUR3 (urea-proton symporter DEGRADATION OF UREA 3 (DUR3))
- CRK4 (cysteine-rich RLK (RECEPTOR-like protein kinase) 4)
- AT5G39030 (Protein kinase superfamily protein)
- AT5G03350 (Legume lectin family protein)
- NAC036 (NAC domain containing protein 36)
- AT4G18250 (receptor Serine/Threonine kinase-like protein)
- SNAP33 (soluble N-ethylmaleimide-sensitive factor adaptor protein 33)
- CYP81D8 (cytochrome P450, family 81, subfamily D, polypeptide 8)
- AT5G67340 (ARM repeat superfamily protein)
- AT1G74440 (ER membrane protein, putative (DUF962))
- AT2G26190 (calmodulin-binding family protein)
- AT1G76970 (Target of Myb protein 1)
- AT1G13470 (hypothetical protein (DUF1262))
- PLL4 (poltergeist like 4)
- SDR3 (NAD(P)-binding Rossmann-fold superfamily protein)
- AT4G23610 (Late embryogenesis abundant (LEA) hydroxyproline-rich glycoprotein family)
- AT4G12070 (uncharacterized protein)
- AT3G48640 (uncharacterized protein)
- AT4G38550 (phospholipase-like protein (PEARLI 4) family protein)
- AT1G24140 (Matrixin family protein)
- AT1G57630 (Toll-Interleukin-Resistance (TIR) domain family protein)
- AT2G23680 (Cold acclimation protein WCOR413 family)
- VSR7 (VACUOLAR SORTING RECEPTOR 7)
- AT5G49760 (Leucine-rich repeat protein kinase family protein)
- EDA39 (calmodulin-binding family protein)
- CRK3 (cysteine-rich RLK (RECEPTOR-like protein kinase) 3)
- AT2G23200 (Protein kinase superfamily protein)
- WAK1 (cell wall-associated kinase)
- GLR2.7 (glutamate receptor 2.7)
- AT1G34420 (leucine-rich repeat transmembrane protein kinase family protein)
- BIR1 (BAK1-interacting receptor-like kinase 1)
- AT3G09490 (Tetratricopeptide repeat (TPR)-like superfamily protein)
- AT1G66880 (Protein kinase superfamily protein)
- ARCK1 (Protein kinase superfamily protein)
- AT1G35210 (uncharacterized protein)
- ATSYTF (C2 domain-containing protein)
- AT5G25440 (Protein kinase superfamily protein)
- AT4G29050 (Concanavalin A-like lectin protein kinase family protein)
- AT1G34750 (Protein phosphatase 2C family protein)
- CPK6 (Calcium-dependent protein kinase family protein)
- AT3G50140 (transmembrane protein, putative (DUF247))
